SynGO synapse annotation of Ctnnd2
GO-CAM causal activity model. Organism: Rattus norvegicus.
Rationale: Fig.4: "Endogenous NPRAP is found at synapses of cultured hippocampal neurons and colocalizes with AMPA receptors" - "The great majority of spiny neurons expressed the postsynaptic synaptic marker PSD-95, and in a proportion of these neurons, NPRAP was also observed in spines, colocalizing with PSD-95 (Fig. 4A). The colocalization suggests that NPRAP is located at synapses along dendrites, in agreement with a dendritic localization for NPRAP in adult mouse brain (Ho et al., 2000), and implies a postsynaptic role for NPRAP. " - "In spiny neurons, NPRAP overlapped with GRIP puncta in spines and along the dendritic membrane (Fig. 4B), consistent with NPRAP interaction with GRIP (Fig. 5B,D; see below). In spiny neurons, NPRAP also colocalized with GluR2 in spines (Fig. 4C), consistent with its interaction with GRIP-GluR2 complexes (Fig. 1F). We conclude that NPRAP colocalizes with a synaptic marker, PSD-95, and with AMPARs, and with a subset of GRIP that is synaptic." - "We also observed NPRAP in a large proportion of aspiny neurons, in which NPRAP was less punctate and was found along the boundary of the dendrite, at which it appeared to line the plasma membrane. In these neurons, NPRAP colocalized frequently with GluR2 (Fig. 4D). Thus, NPRAP appeared in two different patterns of localization, one in spines, in which it was punctate, and the second in aspiny neurons, in which it appeared along the perimeter of the dendrite in a more continuous distribution. In both instances, it colocalized with GluR2." Fig.5: "PSD enrichment and interaction of endogenous NPRAP with N-cadherin and the scaffolding proteins ABP, GRIP, and PSD-95 in brain and synaptosomal fractions" - " we coimmunoprecipitated endogenous proteins from brain lysates. NPRAP coimmunoprecipitated with N-cadherin (Fig. 5A) and with GRIP, ABP, and PSD-95, but not with synaptophysin or with a control IgG immunoprecipitation (Fig. 5Bi,ii). This confirmed that NPRAP interacts with cadherins, ABP, GRIP, and PSD-95 in primary neurons. To assess the synaptic localization of these proteins, we assayed their presence in whole-brain Triton X-100 extracts and in synaptically enriched brain fractions (Fig. 5C). NPRAP, N-cadherin, GRIP, GluR2, and synaptophysin were all enriched in synaptosomes and, with the exception of the synaptic vesicle marker, synaptophysin, were greatly enriched in the PSD fraction (Fig. 5C). " FIg.6: ". Experimental description: - "Rat hippocampal neurons in low-density culture ..."
Gene products: Ctnnd2

Annotated activities:
1. activity of Ctnnd2 [cell fractionation, cell-based assay, confocal microscopy, direct assay, immunodetection assay, qualitative western immunoblotting: PMID 17687028]
   occurs in: postsynaptic density (part of glutamatergic synapse (part of hippocampal formation)) [PMID 17687028]